LIMA1
Organism: Homo sapiens
Identifier: Q9UHB6
Protein name: LIM domain and actin-binding protein 1

Regulation collected from pathway and interaction resources:
1. MAP3K3 (Mitogen-activated protein kinase kinase kinase 3) acts on LIMA1 [PhosphoPoint, SPIKE; PMID 14743216, 17145710]
2. RIPK3 (Receptor-interacting serine/threonine-protein kinase 3) acts on LIMA1 [PhosphoPoint, SPIKE; PMID 14743216, 17145710]
3. ATR (Serine/threonine-protein kinase ATR) acts on LIMA1 [SPIKE; PMID 18077418]
4. MAPK1 (Mitogen-activated protein kinase 1) inhibits LIMA1 [SIGNOR, iPTMnet; PMID 23188829]
5. MAPK3 (Mitogen-activated protein kinase 3) acts on LIMA1 [PhosphoSite, iPTMnet; PMID 28465438]
6. Signalling regulators without a cited paper, each activates LIMA1: CAMK2D [PhosphoNetworks, Wang]
7. AR (Androgen receptor) regulates transcription of LIMA1 [HTRIdb; PMID 20610535]
8. CTNNB1 (Catenin beta-1) represses transcription of LIMA1 [TFactS; PMID 15979100]
9. CUX1 (Homeobox protein cut-like 1) represses transcription of LIMA1 [Pavlidis2021; PMID 19635798]
10. CUX1 (Protein CASP) represses transcription of LIMA1 [Pavlidis2021; PMID 19635798]
11. FOXP3 (Forkhead box protein P3) regulates transcription of LIMA1 [HTRIdb; PMID 20554955]
12. SRF (Serum response factor) induces transcription of LIMA1 [ENCODE-proximal, ExTRI, HOCOMOCO, JASPAR, NTNU.Curated, ReMap, DoRothEA confidence C; PMID 20236507]
13. Phosphorylation at Ser362 by MAPK1 [SIGNOR; PMID 23188829]; MAPK3 [PhosphoSite]
14. Phosphorylation at Ser374 by MAPK3 [PhosphoSite]
15. Phosphorylation at Ser604 by MAPK1 [SIGNOR; PMID 23188829]; MAPK3 [PhosphoSite]
16. Binding partners, no direction known: CFTR [HINT, SPIKE; PMID 17110338, 26618866, 29924966, 17145710]; SVIL [HINT, HPRD; PMID 20309963, 26496610]; YWHAZ [HINT, SPIKE; PMID 15161933, 36931259]

Intercellular roles and location: intracellular, plasma membrane